iECUMN_1333: Transport, Inner Membrane (part 2 of 2)
Organism: Escherichia coli UMN026
323 reactions and 235 genes.

169. Indole transport via proton symport, reversible (periplasm)
   H+ [periplasm] + Indole [periplasm] ⇌ H+ [cytosol] + Indole [cytosol]
   Genes: mtr [ECUMN_3643]

170. Na+/myo-inositol symporter (periplasm)
   Myo-Inositol [periplasm] + Sodium [periplasm] → Myo-Inositol [cytosol] + Sodium [cytosol]
   Genes: yidK [ECUMN_4211]

171. Inosine transport in via proton symport (periplasm)
   H+ [periplasm] + Inosine [periplasm] → H+ [cytosol] + Inosine [cytosol]
   Genes: nupG [ECUMN_3319]

172. L-alanyl-D-glutamate transport in via proton symport (periplasm)
   L-alanine-D-glutamate [periplasm] + H+ [periplasm] → L-alanine-D-glutamate [cytosol] + H+ [cytosol]
   Genes: ydgR [ECUMN_1925] or yhiP [ECUMN_3981] or yjdL [ECUMN_4664] or ybgH [ECUMN_0787]

173. L-alanyl-L-glutamate transport in via proton symport (periplasm)
   L-alanine-L-glutamate [periplasm] + H+ [periplasm] → L-alanine-L-glutamate [cytosol] + H+ [cytosol]
   Genes: ydgR [ECUMN_1925] or yhiP [ECUMN_3981] or yjdL [ECUMN_4664] or ybgH [ECUMN_0787]

174. Isethionate transport via ABC system (periplasm)
   ATP [cytosol] + H2O [cytosol] + Isethionic acid [periplasm] → ADP [cytosol] + H+ [cytosol] + Isethionic acid [cytosol] + Phosphate [cytosol]
   Genes: (tauA [ECUMN_0405] and tauB [ECUMN_0406] and tauC [ECUMN_0407]) or (ssuA [ECUMN_1132] and ssuB [ECUMN_1129] and ssuC [ECUMN_1130])

175. L-leucine transport via ABC system (periplasm)
   ATP [cytosol] + H2O [cytosol] + L-Leucine [periplasm] → ADP [cytosol] + H+ [cytosol] + L-Leucine [cytosol] + Phosphate [cytosol]
   Genes: (livF [ECUMN_3916] and livG [ECUMN_3917] and livH [ECUMN_3919] and livJ [ECUMN_3922] and livM [ECUMN_3918]) or (livF [ECUMN_3916] and livG [ECUMN_3917] and livH [ECUMN_3919] and livK [ECUMN_3920] and livM [ECUMN_3918])

176. L-leucine reversible transport via proton symport (periplasm)
   H+ [periplasm] + L-Leucine [periplasm] ⇌ H+ [cytosol] + L-Leucine [cytosol]
   Genes: brnQ [ECUMN_0438]

177. KDO(2)-lipid IV A transport via ABC system (periplasm)
   ATP [cytosol] + H2O [cytosol] + KDO(2)-lipid IV(A) [cytosol] → ADP [cytosol] + H+ [cytosol] + KDO(2)-lipid IV(A) [periplasm] + Phosphate [cytosol]
   Genes: msbA [ECUMN_1107]

178. Lipoate transport via proton symport (periplasm)
   H+ [periplasm] + Lipoate [periplasm] → H+ [cytosol] + Lipoate [cytosol]

179. Maltotriose transport via ABC system (periplasm), EC 3.6.3
   ATP [cytosol] + H2O [cytosol] + Maltotriose [periplasm] → ADP [cytosol] + H+ [cytosol] + Maltotriose [cytosol] + Phosphate [cytosol]
   Genes: malE [ECUMN_4568] and malF [ECUMN_4567] and malG [ECUMN_4566] and malK [ECUMN_4569]

180. Maltotetraose transport via ABC system (periplasm), EC 3.6.3
   ATP [cytosol] + H2O [cytosol] + Maltotetraose [periplasm] → ADP [cytosol] + H+ [cytosol] + Maltotetraose [cytosol] + Phosphate [cytosol]
   Genes: malE [ECUMN_4568] and malF [ECUMN_4567] and malG [ECUMN_4566] and malK [ECUMN_4569]

181. Maltose transport via ABC system (periplasm), EC 3.6.3.19
   ATP [cytosol] + H2O [cytosol] + Maltose [periplasm] → ADP [cytosol] + H+ [cytosol] + Maltose [cytosol] + Phosphate [cytosol]
   Genes: malE [ECUMN_4568] and malF [ECUMN_4567] and malG [ECUMN_4566] and malK [ECUMN_4569]

182. Maltose transport via PEP:Pyr PTS (periplasm)
   Maltose [periplasm] + Phosphoenolpyruvate [cytosol] → Maltose 6'-phosphate [cytosol] + Pyruvate [cytosol]
   Genes: crr [ECUMN_2739] and malX [ECUMN_1911] and ptsH [ECUMN_2737] and ptsI [ECUMN_2738]

183. Mannose-6-phosphate transport via phosphate antiport (periplasm)
   D-Mannose 6-phosphate [periplasm] + 2 Phosphate [cytosol] → D-Mannose 6-phosphate [cytosol] + 2 Phosphate [periplasm]
   Genes: uhpT [ECUMN_4195]

184. D-mannose transport via PEP:Pyr PTS (periplasm)
   D-Mannose [periplasm] + Phosphoenolpyruvate [cytosol] → D-Mannose 6-phosphate [cytosol] + Pyruvate [cytosol]
   Genes: manX [ECUMN_2109] and manY [ECUMN_2110] and manZ [ECUMN_2111] and ptsH [ECUMN_2737] and ptsI [ECUMN_2738]

185. L-Lyxose transport via proton symport (periplasm)
   H+ [periplasm] + L-Lyxose [periplasm] → H+ [cytosol] + L-Lyxose [cytosol]
   Genes: rhaT [ECUMN_4436]

186. D-Malate transport via proton symport (2 H) (periplasm)
   2 H+ [periplasm] + D-Malate [periplasm] → 2 H+ [cytosol] + D-Malate [cytosol]
   Genes: dctA [ECUMN_4035]

187. Maltohexaose transport via ABC system (periplasm)
   ATP [cytosol] + H2O [cytosol] + Maltohexaose [periplasm] → ADP [cytosol] + H+ [cytosol] + Maltohexaose [cytosol] + Phosphate [cytosol]
   Genes: malE [ECUMN_4568] and malF [ECUMN_4567] and malG [ECUMN_4566] and malK [ECUMN_4569]

188. Maltopentaose transport via ABC system (periplasm)
   ATP [cytosol] + H2O [cytosol] + Maltopentaose [periplasm] → ADP [cytosol] + H+ [cytosol] + Maltopentaose [cytosol] + Phosphate [cytosol]
   Genes: malE [ECUMN_4568] and malF [ECUMN_4567] and malG [ECUMN_4566] and malK [ECUMN_4569]

189. Methanol reversible transport via diffusion (periplasm)
   Methanol [periplasm] ⇌ Methanol [cytosol]
   Genes: none (spontaneous)

190. D-methionine transport via ABC system (periplasm)
   ATP [cytosol] + H2O [cytosol] + D-Methionine [periplasm] → ADP [cytosol] + H+ [cytosol] + D-Methionine [cytosol] + Phosphate [cytosol]
   Genes: metI [ECUMN_0196] and metN [ECUMN_0197] and metQ [ECUMN_0195]

191. L-methionine S-oxide transport via ABC system (periplasm)
   ATP [cytosol] + H2O [cytosol] + L-Methionine Sulfoxide [periplasm] → ADP [cytosol] + H+ [cytosol] + L-Methionine Sulfoxide [cytosol] + Phosphate [cytosol]

192. Methanesulfonate transport via ABC system (periplasm)
   ATP [cytosol] + H2O [cytosol] + Methanesulfonate [periplasm] → ADP [cytosol] + H+ [cytosol] + Methanesulfonate [cytosol] + Phosphate [cytosol]
   Genes: ssuA [ECUMN_1132] and ssuB [ECUMN_1129] and ssuC [ECUMN_1130]

193. Nicotinic acid uptake (periplasm)
   Nicotinate [periplasm] → Nicotinate [cytosol]

194. L-methionine R-oxide transport via ABC system (periplasm)
   ATP [cytosol] + H2O [cytosol] + L-methionine-R-sulfoxide [periplasm] → ADP [cytosol] + H+ [cytosol] + L-methionine-R-sulfoxide [cytosol] + Phosphate [cytosol]

195. NMN permease (periplasm)
   NMN [periplasm] → NMN [cytosol]
   Genes: pnuC [ECUMN_0835]

196. NMN transport via NMN glycohydrolase (periplasm), EC 3.2.2.14
   H2O [cytosol] + NMN [periplasm] → H+ [cytosol] + Nicotinamide [cytosol] + Alpha-D-Ribose 5-phosphate [cytosol]

197. L-methionine transport via ABC system (periplasm)
   ATP [cytosol] + H2O [cytosol] + L-Methionine [periplasm] → ADP [cytosol] + H+ [cytosol] + L-Methionine [cytosol] + Phosphate [cytosol]
   Genes: metI [ECUMN_0196] and metN [ECUMN_0197] and metQ [ECUMN_0195]

198. Orotate transport via proton symport (2 H) (periplasm)
   2 H+ [periplasm] + Orotate [periplasm] → 2 H+ [cytosol] + Orotate [cytosol]
   Genes: dctA [ECUMN_4035]

199. Phosphatidate transport via ABC system (n-C12:0, periplasm)
   ATP [cytosol] + H2O [cytosol] + 1,2-didodecanoyl-sn-glycerol 3-phosphate [cytosol] → ADP [cytosol] + H+ [cytosol] + 1,2-didodecanoyl-sn-glycerol 3-phosphate [periplasm] + Phosphate [cytosol]
   Genes: msbA [ECUMN_1107]

200. Phosphatidate transport via ABC system (n-C14:0, periplasm)
   ATP [cytosol] + H2O [cytosol] + 1,2-ditetradecanoyl-sn-glycerol 3-phosphate [cytosol] → ADP [cytosol] + H+ [cytosol] + 1,2-ditetradecanoyl-sn-glycerol 3-phosphate [periplasm] + Phosphate [cytosol]
   Genes: msbA [ECUMN_1107]

201. Phosphatidate transport via ABC system (n-C14:1, periplasm)
   ATP [cytosol] + H2O [cytosol] + 1,2-ditetradec-7-enoyl-sn-glycerol 3-phosphate [cytosol] → ADP [cytosol] + H+ [cytosol] + 1,2-ditetradec-7-enoyl-sn-glycerol 3-phosphate [periplasm] + Phosphate [cytosol]
   Genes: msbA [ECUMN_1107]

202. Phosphatidate transport via ABC system (n-C16:0, periplasm)
   ATP [cytosol] + H2O [cytosol] + 1,2-dihexadecanoyl-sn-glycerol 3-phosphate [cytosol] → ADP [cytosol] + H+ [cytosol] + 1,2-dihexadecanoyl-sn-glycerol 3-phosphate [periplasm] + Phosphate [cytosol]
   Genes: msbA [ECUMN_1107]

203. Phosphatidate transport via ABC system (n-C16:1, periplasm)
   ATP [cytosol] + H2O [cytosol] + 1,2-dihexadec-9-enoyl-sn-glycerol 3-phosphate [cytosol] → ADP [cytosol] + H+ [cytosol] + 1,2-dihexadec-9-enoyl-sn-glycerol 3-phosphate [periplasm] + Phosphate [cytosol]
   Genes: msbA [ECUMN_1107]

204. Phosphatidate transport via ABC system (n-C18:0, periplasm)
   ATP [cytosol] + H2O [cytosol] + 1,2-dioctadecanoyl-sn-glycerol 3-phosphate [cytosol] → ADP [cytosol] + H+ [cytosol] + 1,2-dioctadecanoyl-sn-glycerol 3-phosphate [periplasm] + Phosphate [cytosol]
   Genes: msbA [ECUMN_1107]

205. Phosphatidate transport via ABC system (n-C18:1, periplasm)
   ATP [cytosol] + H2O [cytosol] + 1,2-dioctadec-11-enoyl-sn-glycerol 3-phosphate [cytosol] → ADP [cytosol] + H+ [cytosol] + 1,2-dioctadec-11-enoyl-sn-glycerol 3-phosphate [periplasm] + Phosphate [cytosol]
   Genes: msbA [ECUMN_1107]

206. Phenylacetaldehyde reversible transport via proton symport (periplasm)
   H+ [periplasm] + Phenylacetaldehyde [periplasm] ⇌ H+ [cytosol] + Phenylacetaldehyde [cytosol]

207. Phosphatidylethanolamine transport via ABC system (n-C12:0, periplasm)
   ATP [cytosol] + H2O [cytosol] + Phosphatidylethanolamine (didodecanoyl, n-C12:0) [cytosol] → ADP [cytosol] + H+ [cytosol] + Phosphatidylethanolamine (didodecanoyl, n-C12:0) [periplasm] + Phosphate [cytosol]
   Genes: msbA [ECUMN_1107]

208. Phosphatidylethanolamine transport via ABC system (n-C14:0, periplasm)
   ATP [cytosol] + H2O [cytosol] + Phosphatidylethanolamine (ditetradecanoyl, n-C14:0) [cytosol] → ADP [cytosol] + H+ [cytosol] + Phosphatidylethanolamine (ditetradecanoyl, n-C14:0) [periplasm] + Phosphate [cytosol]
   Genes: msbA [ECUMN_1107]

209. Phosphatidylethanolamine transport via ABC system (n-C14:1, periplasm)
   ATP [cytosol] + H2O [cytosol] + Phosphatidylethanolamine (ditetradec-7-enoyl, n-C14:1) [cytosol] → ADP [cytosol] + H+ [cytosol] + Phosphatidylethanolamine (ditetradec-7-enoyl, n-C14:1) [periplasm] + Phosphate [cytosol]
   Genes: msbA [ECUMN_1107]

210. Phosphatidylethanolamine transport via ABC system (n-C16:0, periplasm)
   ATP [cytosol] + H2O [cytosol] + Phosphatidylethanolamine (dihexadecanoyl, n-C16:0) [cytosol] → ADP [cytosol] + H+ [cytosol] + Phosphatidylethanolamine (dihexadecanoyl, n-C16:0) [periplasm] + Phosphate [cytosol]
   Genes: msbA [ECUMN_1107]

211. Phosphatidylethanolamine transport via ABC system (n-C16:1, periplasm)
   ATP [cytosol] + H2O [cytosol] + Phosphatidylethanolamine (dihexadec-9enoyl, n-C16:1) [cytosol] → ADP [cytosol] + H+ [cytosol] + Phosphatidylethanolamine (dihexadec-9enoyl, n-C16:1) [periplasm] + Phosphate [cytosol]
   Genes: msbA [ECUMN_1107]

212. Phosphatidylethanolamine transport via ABC system (n-C18:0, periplasm)
   ATP [cytosol] + H2O [cytosol] + Phosphatidylethanolamine (dioctadecanoyl, n-C18:0) [cytosol] → ADP [cytosol] + H+ [cytosol] + Phosphatidylethanolamine (dioctadecanoyl, n-C18:0) [periplasm] + Phosphate [cytosol]
   Genes: msbA [ECUMN_1107]

213. Phosphatidylethanolamine transport via ABC system (n-C18:1, periplasm)
   ATP [cytosol] + H2O [cytosol] + Phosphatidylethanolamine (dioctadec-11-enoyl, n-C18:1) [cytosol] → ADP [cytosol] + H+ [cytosol] + Phosphatidylethanolamine (dioctadec-11-enoyl, n-C18:1) [periplasm] + Phosphate [cytosol]
   Genes: msbA [ECUMN_1107]

214. Phosphatidylglycerol transport via ABC system (n-C12:0, periplasm)
   ATP [cytosol] + H2O [cytosol] + Phosphatidylglycerol (didodecanoyl, n-C12:0) [cytosol] → ADP [cytosol] + H+ [cytosol] + Phosphatidylglycerol (didodecanoyl, n-C12:0) [periplasm] + Phosphate [cytosol]
   Genes: msbA [ECUMN_1107]

215. Phosphatidylglycerol transport via ABC system (n-C14:0, periplasm)
   ATP [cytosol] + H2O [cytosol] + Phosphatidylglycerol (ditetradecanoyl, n-C14:0) [cytosol] → ADP [cytosol] + H+ [cytosol] + Phosphatidylglycerol (ditetradecanoyl, n-C14:0) [periplasm] + Phosphate [cytosol]
   Genes: msbA [ECUMN_1107]

216. Phosphatidylglycerol transport via ABC system (n-C14:1, periplasm)
   ATP [cytosol] + H2O [cytosol] + Phosphatidylglycerol (ditetradec-7-enoyl, n-C14:1) [cytosol] → ADP [cytosol] + H+ [cytosol] + Phosphatidylglycerol (ditetradec-7-enoyl, n-C14:1) [periplasm] + Phosphate [cytosol]
   Genes: msbA [ECUMN_1107]

217. Protoheme transport via ABC system (periplasm), EC 3.6.3.41
   ATP [cytosol] + H2O [cytosol] + Protoheme [cytosol] → ADP [cytosol] + H+ [cytosol] + Protoheme [periplasm] + Phosphate [cytosol]
   Genes: ccmA [ECUMN_2536] and ccmB [ECUMN_2535] and ccmC [ECUMN_2534] and ccmD [ECUMN_2533] and ccmE [ECUMN_2532]

218. Phosphatidylglycerol transport via ABC system (n-C16:0, periplasm)
   ATP [cytosol] + H2O [cytosol] + Phosphatidylglycerol (dihexadecanoyl, n-C16:0) [cytosol] → ADP [cytosol] + H+ [cytosol] + Phosphatidylglycerol (dihexadecanoyl, n-C16:0) [periplasm] + Phosphate [cytosol]
   Genes: msbA [ECUMN_1107]

219. Phosphatidylglycerol transport via ABC system (n-C16:1, periplasm)
   ATP [cytosol] + H2O [cytosol] + Phosphatidylglycerol (dihexadec-9-enoyl, n-C16:1) [cytosol] → ADP [cytosol] + H+ [cytosol] + Phosphatidylglycerol (dihexadec-9-enoyl, n-C16:1) [periplasm] + Phosphate [cytosol]
   Genes: msbA [ECUMN_1107]

220. Phosphatidylglycerol transport via ABC system (n-C18:0, periplasm)
   ATP [cytosol] + H2O [cytosol] + Phosphatidylglycerol (dioctadecanoyl, n-C18:0) [cytosol] → ADP [cytosol] + H+ [cytosol] + Phosphatidylglycerol (dioctadecanoyl, n-C18:0) [periplasm] + Phosphate [cytosol]
   Genes: msbA [ECUMN_1107]

221. Phosphatidylglycerol transport via ABC system (n-C18:1, periplasm)
   ATP [cytosol] + H2O [cytosol] + Phosphatidylglycerol (dioctadec-11-enoyl, n-C18:1) [cytosol] → ADP [cytosol] + H+ [cytosol] + Phosphatidylglycerol (dioctadec-11-enoyl, n-C18:1) [periplasm] + Phosphate [cytosol]
   Genes: msbA [ECUMN_1107]

222. L-phenylalanine reversible transport via proton symport (periplasm)
   H+ [periplasm] + L-Phenylalanine [periplasm] ⇌ H+ [cytosol] + L-Phenylalanine [cytosol]
   Genes: yddG [ECUMN_1726] or aroP [ECUMN_0109] or pheP [ECUMN_0666]

223. Phosphatidylglycerophosphate transport via ABC system (n-C12:0, periplasm)
   ATP [cytosol] + H2O [cytosol] + Phosphatidylglycerophosphate (didodecanoyl, n-C12:0) [cytosol] → ADP [cytosol] + H+ [cytosol] + Phosphatidylglycerophosphate (didodecanoyl, n-C12:0) [periplasm] + Phosphate [cytosol]
   Genes: msbA [ECUMN_1107]

224. Phosphatidylglycerophosphate transport via ABC system (n-C14:0, periplasm)
   ATP [cytosol] + H2O [cytosol] + Phosphatidylglycerophosphate (ditetradecanoyl, n-C14:0) [cytosol] → ADP [cytosol] + H+ [cytosol] + Phosphatidylglycerophosphate (ditetradecanoyl, n-C14:0) [periplasm] + Phosphate [cytosol]
   Genes: msbA [ECUMN_1107]

225. Phosphatidylglycerophosphate transport via ABC system (n-C14:1, periplasm)
   ATP [cytosol] + H2O [cytosol] + Phosphatidylglycerophosphate (ditetradec-7-enoyl, n-C14:1) [cytosol] → ADP [cytosol] + H+ [cytosol] + Phosphatidylglycerophosphate (ditetradec-7-enoyl, n-C14:1) [periplasm] + Phosphate [cytosol]
   Genes: msbA [ECUMN_1107]

226. Phosphatidylglycerophosphate transport via ABC system (n-C16:0, periplasm)
   ATP [cytosol] + H2O [cytosol] + Phosphatidylglycerophosphate (dihexadecanoyl, n-C16:0) [cytosol] → ADP [cytosol] + H+ [cytosol] + Phosphatidylglycerophosphate (dihexadecanoyl, n-C16:0) [periplasm] + Phosphate [cytosol]
   Genes: msbA [ECUMN_1107]

227. Phosphatidylglycerophosphate transport via ABC system (n-C16:1, periplasm)
   ATP [cytosol] + H2O [cytosol] + Phosphatidylglycerophosphate (dihexadec-9-enoyl, n-C16:1) [cytosol] → ADP [cytosol] + H+ [cytosol] + Phosphatidylglycerophosphate (dihexadec-9-enoyl, n-C16:1) [periplasm] + Phosphate [cytosol]
   Genes: msbA [ECUMN_1107]

228. Phosphatidylglycerophosphate transport via ABC system (n-C18:0, periplasm)
   ATP [cytosol] + H2O [cytosol] + Phosphatidylglycerophosphate (dioctadecanoyl, n-C18:0) [cytosol] → ADP [cytosol] + H+ [cytosol] + Phosphatidylglycerophosphate (dioctadecanoyl, n-C18:0) [periplasm] + Phosphate [cytosol]
   Genes: msbA [ECUMN_1107]

229. Phosphatidylglycerophosphate transport via ABC system (n-C18:1, periplasm)
   ATP [cytosol] + H2O [cytosol] + Phosphatidylglycerophosphate (dioctadec-11-enoyl, n-C18:1) [cytosol] → ADP [cytosol] + H+ [cytosol] + Phosphatidylglycerophosphate (dioctadec-11-enoyl, n-C18:1) [periplasm] + Phosphate [cytosol]
   Genes: msbA [ECUMN_1107]

230. Propanal transport via channel (periplasm)
   Propanal [cytosol] ⇌ Propanal [periplasm]

231. Na+/Propionate symporter (periplasm)
   Sodium [periplasm] + Propionate (n-C3:0) [periplasm] → Sodium [cytosol] + Propionate (n-C3:0) [cytosol]
   Genes: putP [ECUMN_1198]

232. Pantothenate sodium symporter (periplasm)
   Sodium [periplasm] + (R)-Pantothenate [periplasm] → Sodium [cytosol] + (R)-Pantothenate [cytosol]
   Genes: panF [ECUMN_3732]

233. 3-phenylpropionate transport via proton symport, reversible (periplasm)
   H+ [periplasm] + Phenylpropanoate [periplasm] ⇌ H+ [cytosol] + Phenylpropanoate [cytosol]
   Genes: hcaT [ECUMN_2856]

234. L-Prolinylglycine (Pro-Gly) transport via ABC system (periplasm)
   ATP [cytosol] + H2O [cytosol] + L-Prolinylglycine [periplasm] → ADP [cytosol] + H+ [cytosol] + Phosphate [cytosol] + L-Prolinylglycine [cytosol]
   Genes: dppA [ECUMN_4055] and dppB [ECUMN_4053] and dppC [ECUMN_4052] and dppD [ECUMN_4051] and dppF [ECUMN_4050]

235. Putrescine transport via ABC system (periplasm), EC 3.6.3.31
   ATP [cytosol] + H2O [cytosol] + Putrescine [periplasm] → ADP [cytosol] + H+ [cytosol] + Phosphate [cytosol] + Putrescine [cytosol]
   Genes: (potF [ECUMN_1044] and potG [ECUMN_1045] and potH [ECUMN_1046] and potI [ECUMN_1047]) or (potA [ECUMN_1369] and potB [ECUMN_1368] and potC [ECUMN_1302] and potD [ECUMN_1301]) or (ydcS [ECUMN_1688] and ydcT [ECUMN_1689] and ydcU [ECUMN_1690] and ydcV [ECUMN_1691])

236. L-proline transport via ABC system (periplasm)
   ATP [cytosol] + H2O [cytosol] + L-Proline [periplasm] → ADP [cytosol] + H+ [cytosol] + Phosphate [cytosol] + L-Proline [cytosol]
   Genes: proV [ECUMN_3003] and proW [ECUMN_3004] and proX [ECUMN_3005]

237. L-proline reversible transport via proton symport (periplasm)
   H+ [periplasm] + L-Proline [periplasm] ⇌ H+ [cytosol] + L-Proline [cytosol]
   Genes: proP [ECUMN_4642]

238. Putrescine transport in via proton symport
   H+ [periplasm] + Putrescine [periplasm] → H+ [cytosol] + Putrescine [cytosol]
   Genes: puuP [ECUMN_1602]

239. Na+/Proline-L symporter (periplasm)
   Sodium [periplasm] + L-Proline [periplasm] → Sodium [cytosol] + L-Proline [cytosol]
   Genes: putP [ECUMN_1198]

240. Pyridoxamine import
   Pyridoxamine [periplasm] → Pyridoxamine [cytosol]

241. Pyridoxine import
   Pyridoxine [periplasm] → Pyridoxine [cytosol]

242. Pyridoxal import
   Pyridoxal [periplasm] → Pyridoxal [cytosol]

243. D-ribose transport via ABC system (periplasm), EC 3.6.3.17
   ATP [cytosol] + H2O [cytosol] + D-Ribose [periplasm] → ADP [cytosol] + H+ [cytosol] + Phosphate [cytosol] + D-Ribose [cytosol]
   Genes: (yjfF [ECUMN_4764] and ytfQ [ECUMN_4761] and ytfR [ECUMN_4762] and ytfT [ECUMN_4763]) or (rbsA [ECUMN_4279] and rbsB [ECUMN_4281] and rbsC [ECUMN_4280] and rbsD [ECUMN_4278])

244. Quinate transport (periplasm)
   Quinate [periplasm] ⇌ Quinate [cytosol]

245. L-rhamnose transport via proton symport (periplasm)
   H+ [periplasm] + L-Rhamnose [periplasm] → H+ [cytosol] + L-Rhamnose [cytosol]
   Genes: rhaT [ECUMN_4436]

246. Spermidine transport via ABC system (periplasm), EC 3.6.3.31
   ATP [cytosol] + H2O [cytosol] + Spermidine [periplasm] → ADP [cytosol] + H+ [cytosol] + Phosphate [cytosol] + Spermidine [cytosol]
   Genes: (potA [ECUMN_1369] and potB [ECUMN_1368] and potC [ECUMN_1302] and potD [ECUMN_1301]) or (ydcS [ECUMN_1688] and ydcT [ECUMN_1689] and ydcU [ECUMN_1690] and ydcV [ECUMN_1691])

247. D-sorbitol transport via PEP:Pyr PTS (periplasm)
   Phosphoenolpyruvate [cytosol] + D-Sorbitol [periplasm] → Pyruvate [cytosol] + D-Sorbitol 6-phosphate [cytosol]
   Genes: ptsH [ECUMN_2737] and ptsI [ECUMN_2738] and srlA [ECUMN_3023] and srlB [ECUMN_3025] and srlE [ECUMN_3024]

248. Sucrose transport via PEP:Pyr  (periplasm)
   Phosphoenolpyruvate [cytosol] + Sucrose [periplasm] → Pyruvate [cytosol] + Sucrose 6-phosphate [cytosol]
   Genes: crr [ECUMN_2739] and murP [ECUMN_2750] and ptsH [ECUMN_2737] and ptsI [ECUMN_2738]

249. Sulfoacetate transport via ABC system (periplasm)
   ATP [cytosol] + H2O [cytosol] + Sulfoacetate [periplasm] → ADP [cytosol] + H+ [cytosol] + Phosphate [cytosol] + Sulfoacetate [cytosol]
   Genes: ssuA [ECUMN_1132] and ssuB [ECUMN_1129] and ssuC [ECUMN_1130]

250. L-serine reversible transport via proton symport (periplasm)
   H+ [periplasm] + L-Serine [periplasm] ⇌ H+ [cytosol] + L-Serine [cytosol]
   Genes: sdaC [ECUMN_3125] or tdcC [ECUMN_3600]

251. L-serine via sodium symport (periplasm)
   Sodium [periplasm] + L-Serine [periplasm] → Sodium [cytosol] + L-Serine [cytosol]
   Genes: sstT [ECUMN_3573]

252. Shikimate transport in via proton symport (periplasm)
   H+ [periplasm] + Shikimate [periplasm] → H+ [cytosol] + Shikimate [cytosol]
   Genes: shiA [ECUMN_2319]

253. D-tartrate transport via proton symport (3 H) (periplasm)
   3 H+ [periplasm] + D-tartrate [periplasm] → 3 H+ [cytosol] + D-tartrate [cytosol]
   Genes: dcuB [ECUMN_4655]

254. Taurine transport via ABC system (periplasm), EC 3.6.3.36
   ATP [cytosol] + H2O [cytosol] + Taurine [periplasm] → ADP [cytosol] + H+ [cytosol] + Phosphate [cytosol] + Taurine [cytosol]
   Genes: tauA [ECUMN_0405] and tauB [ECUMN_0406] and tauC [ECUMN_0407]

255. Thiol:disulfide reductase (DsbC)
   Protein disulfide isomerase II (oxidized) [periplasm] + Fused thiol:disulfide interchange protein (reduced) [cytosol] → Protein disulfide isomerase II (reduced) [periplasm] + Fused thiol:disulfide interchange protein (oxidized) [cytosol]
   Genes: dsbC [ECUMN_3235] and dipZ [ECUMN_4671]

256. Thiol:disulfide reductase (DsbG)
   Fused thiol:disulfide interchange protein (reduced) [cytosol] + Periplasmic disulfide isomerase/thiol-disulphide oxidase (oxidized) [periplasm] → Fused thiol:disulfide interchange protein (oxidized) [cytosol] + Periplasmic disulfide isomerase/thiol-disulphide oxidase (reduced) [periplasm]
   Genes: dipZ [ECUMN_4671] and dsbG [ECUMN_0699]

257. Thymidine transport in via proton symport (periplasm)
   H+ [periplasm] + Thymidine [periplasm] → H+ [cytosol] + Thymidine [cytosol]
   Genes: nupC [ECUMN_2722] or nupG [ECUMN_3319]

258. Thiamine transport via ABC system (periplasm)
   ATP [cytosol] + H2O [cytosol] + Thiamin [periplasm] → ADP [cytosol] + H+ [cytosol] + Phosphate [cytosol] + Thiamin [cytosol]
   Genes: tbpA [ECUMN_0069] and thiP [ECUMN_0068] and thiQ [ECUMN_0067]

259. L-tyrosine reversible transport via proton symport (periplasm)
   H+ [periplasm] + L-Tyrosine [periplasm] ⇌ H+ [cytosol] + L-Tyrosine [cytosol]
   Genes: yddG [ECUMN_1726] or tyrP [ECUMN_2202] or aroP [ECUMN_0109] or pheP [ECUMN_0666]

260. Thymine transport out via proton antiport (periplasm)
   H+ [periplasm] + Thymine [cytosol] → H+ [cytosol] + Thymine [periplasm]

261. Trehalose transport via PEP:Pyr PTS (periplasm), EC 2.7.1.69
   Phosphoenolpyruvate [cytosol] + Trehalose [periplasm] → Pyruvate [cytosol] + Alpha,alpha'-Trehalose 6-phosphate [cytosol]
   Genes: crr [ECUMN_2739] and ptsH [ECUMN_2737] and ptsI [ECUMN_2738] and treB [ECUMN_4773]

262. L-tryptophan reversible transport via proton symport (periplasm)
   H+ [periplasm] + L-Tryptophan [periplasm] ⇌ H+ [cytosol] + L-Tryptophan [cytosol]
   Genes: mtr [ECUMN_3643] or tnaB [ECUMN_4240] or yddG [ECUMN_1726] or aroP [ECUMN_0109]

263. Mannitol transport via PEP:Pyr PTS (periplasm)
   D-Mannitol [periplasm] + Phosphoenolpyruvate [cytosol] → D-Mannitol 1-phosphate [cytosol] + Pyruvate [cytosol]
   Genes: mtlA [ECUMN_4110] and ptsH [ECUMN_2737] and ptsI [ECUMN_2738]

264. Manganese (Mn+2) transport in via proton symport (periplasm)
   H+ [periplasm] + Manganese [periplasm] → H+ [cytosol] + Manganese [cytosol]
   Genes: mntH [ECUMN_2721]

265. Uracil transport in via proton symport (periplasm)
   H+ [periplasm] + Uracil [periplasm] → H+ [cytosol] + Uracil [cytosol]
   Genes: uraA [ECUMN_2810]

266. Uracil transport in via proton symport (periplasm)
   H+ [periplasm] + Uracil [periplasm] ⇌ H+ [cytosol] + Uracil [cytosol]
   Genes: rutG [ECUMN_1189]

267. Urea transport via facilitate diffusion (periplasm)
   Urea [periplasm] ⇌ Urea [cytosol]
   Genes: glpF [ECUMN_4455]

268. Uridine transport in via proton symport (periplasm)
   H+ [periplasm] + Uridine [periplasm] → H+ [cytosol] + Uridine [cytosol]
   Genes: nupC [ECUMN_2722] or nupG [ECUMN_3319]

269. L-valine transport via ABC system (periplasm)
   ATP [cytosol] + H2O [cytosol] + L-Valine [periplasm] → ADP [cytosol] + H+ [cytosol] + Phosphate [cytosol] + L-Valine [cytosol]
   Genes: livF [ECUMN_3916] and livG [ECUMN_3917] and livH [ECUMN_3919] and livJ [ECUMN_3922] and livM [ECUMN_3918]

270. L-valine reversible transport via proton symport (periplasm)
   H+ [periplasm] + L-Valine [periplasm] ⇌ H+ [cytosol] + L-Valine [cytosol]
   Genes: brnQ [ECUMN_0438] or (ygaH [ECUMN_3008] and ygaZ [ECUMN_3007])

271. Xanthine transport in via proton symport (periplasm)
   H+ [periplasm] + Xanthine [periplasm] → H+ [cytosol] + Xanthine [cytosol]
   Genes: yicE [ECUMN_4170] or ygfO [ECUMN_3225]

272. Xanthine reversible transport (periplasm)
   Xanthine [periplasm] ⇌ Xanthine [cytosol]

273. L-xylulose transport in via proton symport (periplasm)
   H+ [periplasm] + L-Xylulose [periplasm] → H+ [cytosol] + L-Xylulose [cytosol]
   Genes: yiaM [ECUMN_4090] and yiaN [ECUMN_4091] and yiaO [ECUMN_4092]

274. D-xylose transport via ABC system (periplasm)
   ATP [cytosol] + H2O [cytosol] + D-Xylose [periplasm] → ADP [cytosol] + H+ [cytosol] + Phosphate [cytosol] + D-Xylose [cytosol]
   Genes: xylF [ECUMN_4077] and xylG [ECUMN_4078] and xylH [ECUMN_4079]

275. 4-hydroxy-L-threonine transport
   4-Hydroxy-L-threonine [periplasm] + H+ [periplasm] ⇌ 4-Hydroxy-L-threonine [cytosol] + H+ [cytosol]
   Genes: tdcC [ECUMN_3600]

276. N-Acetyl-D-galactosamine transport via PEP:Pyr PTS  (periplasm)
   N-Acetyl-D-galactosamine [periplasm] + Phosphoenolpyruvate [cytosol] → N Acetyl D galactosamine 6 phosphate [cytosol] + Pyruvate [cytosol]
   Genes: agaV [ECUMN_3615] and ECUMN_3616 and ECUMN_3617 and ECUMN_3618 and agaA [ECUMN_3619]

277. 1-deoxy-d-xyluose transport
   1-deoxy-D-xylulose [periplasm] + H+ [periplasm] → 1-deoxy-D-xylulose [cytosol] + H+ [cytosol]

278. L-arabinose transport via ABC system (periplasm), EC 3.6.3.17
   L-Arabinose [periplasm] + ATP [cytosol] + H2O [cytosol] → ADP [cytosol] + L-Arabinose [cytosol] + H+ [cytosol] + Phosphate [cytosol]
   Genes: araF [ECUMN_2195] and araG [ECUMN_2194] and araH [ECUMN_2193]

279. L-arabinose transport via proton symport (periplasm)
   L-Arabinose [periplasm] + H+ [periplasm] ⇌ L-Arabinose [cytosol] + H+ [cytosol]
   Genes: araE [ECUMN_3169]

280. L-arabinose transport via proton antiport (periplasm)
   L-Arabinose [cytosol] + H+ [periplasm] → L-Arabinose [periplasm] + H+ [cytosol]
   Genes: ydeA [ECUMN_1796]

281. Arginine/agmatine antiport (periplasm)
   Agmatine [cytosol] + L-Arginine [periplasm] ⇌ Agmatine [periplasm] + L-Arginine [cytosol]
   Genes: adiC [ECUMN_4647]

282. Arginine/ornithine antiporter (periplasm)
   L-Arginine [periplasm] + Ornithine [cytosol] ⇌ L-Arginine [cytosol] + Ornithine [periplasm]
   Genes: ydgI [ECUMN_1893]

283. L-arginine transport out via proton antiport (cytoplasm to periplasm)
   L-Arginine [cytosol] + H+ [periplasm] → L-Arginine [periplasm] + H+ [cytosol]
   Genes: argO [ECUMN_3267]

284. L-arginine transport via ABC system (periplasm), EC 3.6.3.21
   L-Arginine [periplasm] + ATP [cytosol] + H2O [cytosol] → ADP [cytosol] + L-Arginine [cytosol] + H+ [cytosol] + Phosphate [cytosol]
   Genes: (argT [ECUMN_2650] and hisM [ECUMN_2647] and hisP [ECUMN_2646] and hisQ [ECUMN_2648]) or (artI [ECUMN_1056] and artJ [ECUMN_1053] and artM [ECUMN_1054] and artP [ECUMN_1057] and artQ [ECUMN_1055])

285. Ornithine transport via ABC system (periplasm), EC 3.6.3.21
   ATP [cytosol] + H2O [cytosol] + Ornithine [periplasm] → ADP [cytosol] + H+ [cytosol] + Ornithine [cytosol] + Phosphate [cytosol]
   Genes: argT [ECUMN_2650] and hisM [ECUMN_2647] and hisP [ECUMN_2646] and hisQ [ECUMN_2648]

286. Lysine/Cadaverine antiporter (periplasm)
   1,5-Diaminopentane [cytosol] + H+ [periplasm] + L-Lysine [periplasm] → 1,5-Diaminopentane [periplasm] + H+ [cytosol] + L-Lysine [cytosol]
   Genes: cadB [ECUMN_4666]

287. L-lysine transport out via proton antiport (cytoplasm to periplasm)
   H+ [periplasm] + L-Lysine [cytosol] → H+ [cytosol] + L-Lysine [periplasm]
   Genes: argO [ECUMN_3267]

288. L-lysine transport via ABC system (periplasm), EC 3.6.3.21
   ATP [cytosol] + H2O [cytosol] + L-Lysine [periplasm] → ADP [cytosol] + H+ [cytosol] + L-Lysine [cytosol] + Phosphate [cytosol]
   Genes: argT [ECUMN_2650] and hisM [ECUMN_2647] and hisP [ECUMN_2646] and hisQ [ECUMN_2648]

289. L-lysine transport in via proton symport (periplasm)
   H+ [periplasm] + L-Lysine [periplasm] → H+ [cytosol] + L-Lysine [cytosol]
   Genes: lysP [ECUMN_2492]

290. Citrate transport out via proton antiport (periplasm)
   Citrate [cytosol] + H+ [periplasm] → Citrate [periplasm] + H+ [cytosol]

291. Citrate transport via succinate antiport (periplasm)
   Citrate [periplasm] + Succinate [cytosol] → Citrate [cytosol] + Succinate [periplasm]
   Genes: citT [ECUMN_0705]

292. Succinate transport via proton symport (2 H) (periplasm)
   2 H+ [periplasm] + Succinate [periplasm] → 2 H+ [cytosol] + Succinate [cytosol]
   Genes: dctA [ECUMN_4035]

293. Succinate:aspartate antiporter (periplasm)
   L-Aspartate [periplasm] + Succinate [cytosol] → L-Aspartate [cytosol] + Succinate [periplasm]
   Genes: dcuA [ECUMN_4673] or dcuB [ECUMN_4655] or dcuC [ECUMN_0714] Closed in the default model.

294. Succintate transport via proton symport (3 H) (periplasm)
   3 H+ [periplasm] + Succinate [periplasm] → 3 H+ [cytosol] + Succinate [cytosol]
   Genes: dcuB [ECUMN_4655] or dcuA [ECUMN_4673]

295. Succinate transport out via proton antiport (periplasm)
   H+ [periplasm] + Succinate [cytosol] → H+ [cytosol] + Succinate [periplasm]

296. Tartrate/succinate antiporter (periplasm)
   Succinate [cytosol] + L-tartrate [periplasm] ⇌ Succinate [periplasm] + L-tartrate [cytosol]
   Genes: ygjE [ECUMN_3546]

297. Succinate:fumarate antiporter (periplasm)
   Fumarate [periplasm] + Succinate [cytosol] → Fumarate [cytosol] + Succinate [periplasm]
   Genes: dcuB [ECUMN_4655] or dcuC [ECUMN_0714] or dcuA [ECUMN_4673] Closed in the default model.

298. Succinate:malate antiporter (periplasm)
   L-Malate [periplasm] + Succinate [cytosol] → L-Malate [cytosol] + Succinate [periplasm]
   Genes: dcuA [ECUMN_4673] or dcuB [ECUMN_4655] or dcuC [ECUMN_0714] Closed in the default model.

299. L-malate transport out via proton antiport (periplasm)
   H+ [periplasm] + L-Malate [cytosol] → H+ [cytosol] + L-Malate [periplasm]

300. Malate transport via proton symport (2 H) (periplasm)
   2 H+ [periplasm] + L-Malate [periplasm] → 2 H+ [cytosol] + L-Malate [cytosol]
   Genes: dctA [ECUMN_4035]

301. Malate transport via proton symport (3 H) (periplasm)
   3 H+ [periplasm] + L-Malate [periplasm] → 3 H+ [cytosol] + L-Malate [cytosol]
   Genes: dcuB [ECUMN_4655] or dcuA [ECUMN_4673]

302. Succinate:D-tartrate antiporter (periplasm)
   Succinate [cytosol] + D-tartrate [periplasm] → Succinate [periplasm] + D-tartrate [cytosol]
   Genes: dcuB [ECUMN_4655] Closed in the default model.

303. D-carnitine transport via ABC system (periplasm)
   ATP [cytosol] + D-Carnitine [periplasm] + H2O [cytosol] → ADP [cytosol] + D-Carnitine [cytosol] + H+ [cytosol] + Phosphate [cytosol]
   Genes: proV [ECUMN_3003] and proW [ECUMN_3004] and proX [ECUMN_3005]

304. D-carnitine outward transport (H+ antiport)
   D-Carnitine [periplasm] + H+ [periplasm] ⇌ D-Carnitine [cytosol] + H+ [cytosol]
   Genes: proP [ECUMN_4642]

305. L-carnitine/D-carnitine antiporter (periplasm)
   D-Carnitine [cytosol] + L-Carnitine [periplasm] → D-Carnitine [periplasm] + L-Carnitine [cytosol]
   Genes: caiT [ECUMN_0042]

306. L-cysteine export via ABC system (cytoplasm to periplasm), EC 3.6.3.21
   ATP [cytosol] + L-Cysteine [cytosol] + H2O [cytosol] → ADP [cytosol] + L-Cysteine [periplasm] + H+ [cytosol] + Phosphate [cytosol]
   Genes: cydC [ECUMN_1081] and cydD [ECUMN_1082]

307. L-cysteine uptake via ABC system (periplasm), EC 3.6.3.21
   ATP [cytosol] + L-Cysteine [periplasm] + H2O [cytosol] → ADP [cytosol] + L-Cysteine [cytosol] + H+ [cytosol] + Phosphate [cytosol]

308. L-cysteine export via facilitated transport
   L-Cysteine [cytosol] → L-Cysteine [periplasm]
   Genes: yfiK [ECUMN_2903] or eamA [ECUMN_1801]

309. Formate transport via proton symport (uptake only, periplasm)
   Formate [periplasm] + H+ [periplasm] → Formate [cytosol] + H+ [cytosol]
   Genes: focA [ECUMN_1097] or focB [ECUMN_2805]

310. Formate transport via diffusion (cytoplasm to periplasm)
   Formate [cytosol] → Formate [periplasm]
   Genes: focA [ECUMN_1097] or focB [ECUMN_2805]

311. Glutathione export via ABC system (cytoplasm to periplasm)
   ATP [cytosol] + Reduced glutathione [cytosol] + H2O [cytosol] → ADP [cytosol] + Reduced glutathione [periplasm] + H+ [cytosol] + Phosphate [cytosol]
   Genes: cydC [ECUMN_1081] and cydD [ECUMN_1082]

312. Reduced glutathione via ABC system (periplasm)
   ATP [cytosol] + Reduced glutathione [periplasm] + H2O [cytosol] → ADP [cytosol] + Reduced glutathione [cytosol] + H+ [cytosol] + Phosphate [cytosol]
   Genes: yliA [ECUMN_1017] and yliB [ECUMN_1018] and yliC [ECUMN_1019] and yliD [ECUMN_1020]

313. Lactose transport via proton aniport (periplasm)
   H+ [periplasm] + Lactose [cytosol] → H+ [cytosol] + Lactose [periplasm]
   Genes: setB [ECUMN_2506] or ydeA [ECUMN_1796]

314. Lactose transport via proton symport (periplasm)
   H+ [periplasm] + Lactose [periplasm] ⇌ H+ [cytosol] + Lactose [cytosol]
   Genes: lacY [ECUMN_0386]

315. Melibiose transport in via symport (periplasm)
   H+ [periplasm] + Melibiose [periplasm] → H+ [cytosol] + Melibiose [cytosol]
   Genes: melB [ECUMN_4652]

316. Melibiose transport in via antiport (periplasm)
   H+ [periplasm] + Melibiose [cytosol] → H+ [cytosol] + Melibiose [periplasm]
   Genes: ydeA [ECUMN_1796]

317. L-threonine transport via ABC system (periplasm)
   ATP [cytosol] + H2O [cytosol] + L-Threonine [periplasm] → ADP [cytosol] + H+ [cytosol] + Phosphate [cytosol] + L-Threonine [cytosol]
   Genes: livF [ECUMN_3916] and livG [ECUMN_3917] and livH [ECUMN_3919] and livJ [ECUMN_3922] and livM [ECUMN_3918]

318. L-threonine efflux transport via proton antiport (periplasm)
   H+ [periplasm] + L-Threonine [cytosol] → H+ [cytosol] + L-Threonine [periplasm]
   Genes: rhtA [ECUMN_0957] or rhtC [ECUMN_4349]

319. L-threonine reversible transport via proton symport (periplasm)
   H+ [periplasm] + L-Threonine [periplasm] ⇌ H+ [cytosol] + L-Threonine [cytosol]
   Genes: tdcC [ECUMN_3600]

320. L-threonine  via sodium symport (periplasm)
   Sodium [periplasm] + L-Threonine [periplasm] → Sodium [cytosol] + L-Threonine [cytosol]
   Genes: sstT [ECUMN_3573]

321. D-arabinose transport via proton symport (periplasm)
   D Arabinose [periplasm] + H+ [periplasm] ⇌ D Arabinose [cytosol] + H+ [cytosol]
   Genes: araE [ECUMN_3169]

322. D-arabinose transport via proton antiport (periplasm)
   D Arabinose [cytosol] + H+ [periplasm] → D Arabinose [periplasm] + H+ [cytosol]
   Genes: ydeA [ECUMN_1796]

323. D-arabinose transport via ABC system (periplasm)
   D Arabinose [periplasm] + ATP [cytosol] + H2O [cytosol] → ADP [cytosol] + D Arabinose [cytosol] + H+ [cytosol] + Phosphate [cytosol]
   Genes: araF [ECUMN_2195] and araG [ECUMN_2194] and araH [ECUMN_2193]